Target: PCDHB10
Organism: Homo sapiens
Identifier: Q9UN67
Protein name: Protocadherin beta-10

Regulation collected from pathway and interaction resources:
1. PCDHB10 (Protocadherin beta-10) acts on PCDHB10 [CellChatDB; PMID 32694982, 35253643]
2. hsa-miR-125b targets the mRNA of PCDHB10 [miRecords; PMID 18056640]

Intercellular roles and location: adhesion, cell adhesion, cell surface, cell surface ligand, extracellular, plasma membrane, plasma membrane transmembrane, receptor, transmembrane, transmembrane predicted